UTP3 (Homo sapiens): relations recorded in Comparative Toxicogenomics Database
Pathway Commons computed the links between genes from records about chemicals. Many just mean that two genes share a chemical or a treatment in the cited papers.

UTP3 has its expression controlled by NAT10 [PMID 35877022].
UTP3 is affected by (-)-epigallocatechin 3-gallate [PMID 22079256]; (S)-colchicine [PMID 24211769]; 2-palmitoylglycerol [PMID 37199045]; 5-fluorouracil [PMID 16391804]; Copper [PMID 24690739]; FR900359 [PMID 37730182]; N(alpha)-methyl-L-tryptophan [PMID 31054353]; adenine [PMID 24211769]; benzo[a]pyrene diol epoxide I [PMID 20018196]; bisphenol A [PMID 31629898]; cadmium atom [PMID 35301059]; cisplatin [PMID 24211769, 27594783]; deoxynivalenol [PMID 31863870, 35307453]; disulfiram [PMID 24690739]; ethyl methanesulfonate [PMID 24211769]; etoposide [PMID 24211769]; hydroxyurea [PMID 24211769]; irinotecan [PMID 16391804]; methyl methanesulfonate [PMID 24211769]; mitomycin C [PMID 24211769]; paracetamol [PMID 21420995]; phenol red [PMID 31629898]; potassium chromate [PMID 22079256]; ribonucleotide; silicon dioxide [PMID 25351596].
UTP3 is affected by urethane [PMID 28818685].